DTTP biosynthesis in Limosilactobacillus reuteri (strain DSM 20016) (Lactobacillus reuteri)

Class: Pyrimidine metabolism

Member: Thymidylate synthase, gene thyA (Lreu_0769), UniProt A5VJK9, EC 2.1.1.45
  dUMP + (6R)-5,10-methylene-5,6,7,8-tetrahydrofolate = 7,8-dihydrofolate + dTMP [RHEA:12104]
  Location: Cytoplasm
  Function: Catalyzes the reductive methylation of 2'-deoxyuridine-5'-monophosphate (dUMP) to 2'-deoxythymidine-5'-monophosphate (dTMP) while utilizing 5,10-methylenetetrahydrofolate (mTHF) as the methyl donor and reductant in the reaction, yielding dihydrofolate (DHF) as a by-product. This enzymatic reaction provides an intracellular de novo source of dTMP, an essential precursor for DNA biosynthesis.
  Evidence for the pathway: by sequence model
